CTP biosynthesis via de novo pathway in Caulobacter vibrioides (strain NA1000 / CB15N) (Caulobacter crescentus)

Class: Pyrimidine metabolism

Sub-pathway: CTP from UDP
Step 2 of 2: CTP synthase, gene pyrG (CCNA_01791), UniProt B8GW64, EC 6.3.4.2
  UTP + L-glutamine + ATP + H2O = CTP + L-glutamate + ADP + phosphate + 2 H(+) [RHEA:26426]
  L-glutamine + H2O = L-glutamate + NH4(+) [RHEA:15889]
  UTP + NH4(+) + ATP = CTP + ADP + phosphate + 2 H(+) [RHEA:16597]
  Regulation: Allosterically activated by GTP, when glutamine is the substrate; GTP has no effect on the reaction when ammonia is the substrate. The allosteric effector GTP functions by stabilizing the protein conformation that binds the tetrahedral intermediate(s) formed during glutamine hydrolysis. Inhibited by the product CTP, via allosteric rather than competitive inhibition.
  Evidence for the pathway: by sequence model
